SKI-SMAD2 hexameric complex

Organism: Homo sapiens

Subunits:
Ski oncogene (SKI, UniProt P12755). May play a role in terminal differentiation of skeletal muscle cells but not in the determination of cells to the myogenic lineage. Functions as a repressor of TGF-beta signaling.
Mothers against decapentaplegic homolog 2 (SMAD2, UniProt Q15796). Receptor-regulated SMAD (R-SMAD) that is an intracellular signal transducer and transcriptional modulator activated by TGF-beta (transforming growth factor) and activin type 1 receptor kinases. Binds the TRE element in the promoter region of many genes that are regulated by TGF-beta and, on formation of the SMAD2/SMAD4 complex, activates transcription. May act as a tumor suppressor in colorectal carcinoma. Positively regulates PDPK1 kinase activity by stimulating its dissociation from the 14-3-3 protein YWHAQ which acts as a negative regulator.